A compound

Pathways
Type I polyketide structures (map01052)

Name of this compound: Mycolactone F
KEGG compound C21278
